Pathway figure: Proposed model illustrating the mechanism by which ginsenoside Rf (G-Rf) enhances insulin sensitivity in insulin-resistant hepatocytes
Paper: Ginsenoside Rf improves glucose metabolism via the IRS/PI3K/Akt and PPARα/PGC1α signaling pathways in insulin-resistant AML12 cells. Seulmin Hong, et al. BMC Complement Med Ther. 2025;25(NA). PMC12482256, F7
Possible Homo sapiens genes, matched automatically to the figure's text: IARS1, IRS1, IRS2, IRS4, GSK3A, GSK3B, PPARA, PPARGC1A, GYS1, GYS2, AKT1, AKT2, AKT3, GHRH

Caption: A proposed model illustrating the mechanism by which ginsenoside Rf (G-Rf) enhances insulin sensitivity in insulin-resistant hepatocytes. G-Rf activates key components of the insulin signaling pathway—including IRS1, PI3K, and Akt—resulting in increased glucose uptake and stimulation of glycogen synthesis. Furthermore, G-Rf promotes mitochondrial biogenesis by upregulating the PPARα/PGC1α signaling axis, thereby improving mitochondrial function. Collectively, these effects contribute to the restoration of insulin sensitivity in insulin-resistant AML12 cells. This schematic model was conceptualized and created by the authors
